Reaction: L-threonine (MNXM142) [side 1] + Na(+) (MNXM27) [side 1] + L-methionine (MNXM738804) [side 2] = L-threonine (MNXM142) [side 2] + Na(+) (MNXM27) [side 2] + L-methionine (MNXM738804) [side 1]
Mass and charge balanced. Transport between compartments.

The same reaction in each source database:
- BiGG: Sodium [cytosol] + L-Threonine [cytosol] + L-Methionine [extracellular] = L-Methionine [cytosol] + Sodium [extracellular] + L-Threonine [extracellular]
- VMH: Sodium [extracellular] + L-threonine [extracellular] + L-methionine [cytosol] => Sodium [cytosol] + L-threonine [cytosol] + L-methionine [extracellular]

Names: Y+LAT2 Utilized transport

Source identifiers: BiGG r1871, VMH r1871
MetaNetX MNXR105785
